Organism: Influenza A virus (A/Hong Kong/1/1968(H3N2))
EC: 3.2.1.18
Specific function: Catalyzes the removal of terminal sialic acid residues from viral and cellular glycoconjugates. Cleaves off the terminal sialic acids on the glycosylated HA during virus budding to facilitate virus release. Additionally helps virus spread through the circulation by further removing sialic acids from the cell surface. These cleavages prevent self-aggregation and ensure the efficient spread of the progeny virus from cell to cell. Otherwise, infection would be limited to one round of replication. Described as a receptor-destroying enzyme because it cleaves a terminal sialic acid from the cellular receptors. May facilitate viral invasion of the upper airways by cleaving the sialic acid moieties on the mucin of the airway epithelial cells. Likely to plays a role in the budding process through its association with lipid rafts during intracellular transport. May additionally display a raft-association independent effect on budding. Plays a role in the determination of host range restriction on replication and virulence. Sialidase activity in late endosome/lysosome traffic seems to enhance virus replication.
Domains: Neur (PF00064)

Gene Ontology
Biological process: carbohydrate metabolic process; viral budding from plasma membrane
Cellular component: integral to membrane; host cell plasma membrane; virion membrane
Molecular function: metal ion binding; exo-alpha-(2->3)-sialidase activity; exo-alpha-(2->6)-sialidase activity; exo-alpha-(2->8)-sialidase activity

References
PMID 11371620, PMID 16192481, PMID 15567494, PMID 15744059, PMID 12753908

Protein: Neuraminidase (gene NA, UniProt Q91MA2, HMDBP14364)